ZBTB11: pathway-derived functional interactions
Reactome functional interaction network. Organism: Homo sapiens.

- ZBTB11 is acted on by [expression control] JUND, YY1.